Organism: Homo sapiens
Assembly: Heterohexamer

Components:
- MIDEAS (Mitotic deacetylase-associated SANT domain protein, UniProt Q6PJG2), 2 copies
- HDAC2 (Histone deacetylase 2, UniProt Q92769), 2 copies
- DNTTIP1 (Deoxynucleotidyltransferase terminal-interacting protein 1, UniProt Q9H147), 2 copies

EC: 3.5.1.98
Rhea reactions: RHEA:58196
Evidence: biological system reconstruction evidence based on paralogy evidence used in manual assertion (ECO:0005546)
References: PMID 32591534, PMID 25653165

Complex: MiDAC histone deacetylase complex, HDAC2 variant
Complex Portal accession: CPX-2867

Class I histone deacetylase complex with a role in transcriptional regulation by acting as an epigenetic eraser removing acetyl groups from histone tails. This results in the loss of binding sites for regulatory reader proteins and causes chromatin compaction by restoring the positive charge on histone tails. Plays a role in cell division, specifically in chromosome alignment during mitosis. Appears to be required for embryonic development. Nuclear localised throughout interphase, but is excluded from chromatin as chromosomes condense during early mitosis (prophase), The proteins are recruited back into nuclei as the chromatin decondenses during late mitosis (telophase).

Properties: The dimeric complex is S-shaped with the HDAC2 active sites on opposite ends of the dimer Two S-shaped dimers then bind and are rotated at 180 degrees with respect to each other. The four HDAC subunits are positioned at the periphery of the X-shaped complex.

Gene Ontology: histone deacetylase complex (GO:0000118); chromatin binding (GO:0003682); histone deacetylase activity (GO:0004407); chromatin organization (GO:0006325); regulation of embryonic development (GO:0045995)